N(7)-methylguanine-tRNA biosynthesis in Klebsiella pneumoniae subsp. pneumoniae (strain ATCC 700721 / MGH 78578)

Class: tRNA modification

Member: tRNA (guanine-N(7)-)-methyltransferase, gene trmB (KPN78578_33280), UniProt A6TDW8, EC 2.1.1.33
  guanosine(46) in tRNA + S-adenosyl-L-methionine = N(7)-methylguanosine(46) in tRNA + S-adenosyl-L-homocysteine [RHEA:42708]
  Function: Catalyzes the formation of N(7)-methylguanine at position 46 (m7G46) in tRNA.
  Evidence for the pathway: by sequence model
